G(i/o/t/z)
Organism: Homo sapiens
Source: UniProt family, subfamily

Members (8):
- GNAI1, GNAI2, GNAI3, GNAO1, GNAT1, GNAT2, GNAT3, GNAZ